ESR1-SORBS3 complex
Homo sapiens, CORUM

A focal adhesion protein, vinexin alpha (SORBS3), has been identified as a vinculin-binding protein that plays a key role in cell spreading and cytoskeletal organization. The estrogen receptor-alpha (ESR1) binds to vinexin, and the ligand (estradiol)-induced transactivation function of the ESR1 is stimulated by vinexin. Interaction between vinexin alpha and ESR1 was not affected by the presence of estradiol.

Synonyms: ESR1-vinexin alpha complex
Functions: nucleus; cellular response to hormone stimulus; response to estrogen; positive regulation of DNA-templated transcription
Drugs: Using luciferase reporter gene experiments in COS-7 cells, it was shown that estradiol (E2) increases the activity of the ESR1-SORBS3 complex (PMID: 14625289).
Cell line: in vitro
Purification: gst pull down
Reference: PMID 14625289

Subunits (2):
- ESR1 (estrogen receptor 1): Estrogen receptor
- SORBS3 (sorbin and SH3 domain containing 3): Vinexin
